atp6v1h (ZFIN:ZDB-GENE-021219-2)
GO-CAM causal activity model. Organism: Danio rerio.

Annotated activities:
- atp6v1h acts causally upstream of or within pigmentation [PMID 23205854]
- atp6v1h acts causally upstream of or within retina development in camera-type eye [PMID 15716491]
- atp6v1h acts causally upstream of or within bone mineralization [PMID 28158191]
- atp6v1h acts causally upstream of or within bone development [PMID 28158191]